Organism: Escherichia coli K-12 MG1655
EC: 4.1.3.36
General function: Involved in catalytic activity
Specific function: Converts o-succinylbenzoyl-CoA (OSB-CoA) to 1,4- dihydroxy-2-naphthoyl-CoA (DHNA-CoA)

Reactions
2-Succinylbenzoyl-CoA + Hydrogen ion => Water + 1,4-dihydroxy-2-naphthoyl-CoA + 1,4-Dihydroxy-2-naphthoyl-CoA

Pathways
Metabolic pathways (eco01100); Ubiquinone and other terpenoid-quinone biosynthesis (ec00130)

Metabolites
1,4-Dihydroxy-2-naphthoyl-CoA; 2-Succinylbenzoyl-CoA; 4-(2-Carboxyphenyl)-4-oxobutanoyl-CoA; Hydrogen ion; Water

Gene Ontology
Function: 1,4-dihydroxy-2-naphthoyl-CoA synthase activity; carbon-carbon lyase activity; catalytic activity; lyase activity; oxo-acid-lyase activity
Process: fat-soluble vitamin metabolic process; menaquinone biosynthetic process; menaquinone metabolic process; metabolic process; small molecule metabolic process; vitamin K metabolic process; vitamin metabolic process

References
PMID 9278503, PMID 16738553, PMID 1629162, PMID 9205837

Protein: Naphthoate synthase (menB, b2262, UniProt P0ABU0); also called Dihydroxynaphthoic acid synthase, DHNA synthase